holo-[(phenol)carboxyphthiodiolenone synthase] (cpd42660) in ModelSEED biochemistry

Consumed in:
- ATP + 17-(4-hydroxyphenyl)heptadecanoate + holo-[(phenol)carboxyphthiodiolenone synthase] <=> PPi + AMP + 17-(4-hydroxyphenyl)heptadecanoyl-[(phenol)carboxyphthiodiolenone synthase] (rxn53953)
- 17-(4-hydroxyphenyl)heptadecanoyl adenylate + holo-[(phenol)carboxyphthiodiolenone synthase] <=> AMP + H+ + 17-(4-hydroxyphenyl)heptadecanoyl-[(phenol)carboxyphthiodiolenone synthase] (rxn53954)
- ATP + 19-(4-hydroxyphenyl)nonadecanoate + holo-[(phenol)carboxyphthiodiolenone synthase] <=> PPi + AMP + 19-(4-hydroxyphenyl)nonadecanoyl-[(phenol)carboxyphthiodiolenone synthase] (rxn53955)
- 19-(4-hydroxyphenyl)nonadecanoyl adenylate + holo-[(phenol)carboxyphthiodiolenone synthase] <=> AMP + H+ + 19-(4-hydroxyphenyl)nonadecanoyl-[(phenol)carboxyphthiodiolenone synthase] (rxn53956)
- ATP + Arachidic acid + holo-[(phenol)carboxyphthiodiolenone synthase] <=> PPi + AMP + icosanoyl-[(phenol)carboxyphthiodiolenone synthase] (rxn54620)
- ATP + Docosanoate + holo-[(phenol)carboxyphthiodiolenone synthase] <=> PPi + AMP + docosanoyl-[(phenol)carboxyphthiodiolenone synthase] (rxn54621)
- (arachidoyl)adenylate + holo-[(phenol)carboxyphthiodiolenone synthase] <=> AMP + H+ + icosanoyl-[(phenol)carboxyphthiodiolenone synthase] (rxn54625)
- (behenoyl)adenylate + holo-[(phenol)carboxyphthiodiolenone synthase] <=> AMP + H+ + docosanoyl-[(phenol)carboxyphthiodiolenone synthase] (rxn54626)
- ATP + Carboxylic acid + holo-[(phenol)carboxyphthiodiolenone synthase] <=> PPi + AMP + a long-chain fatty acyl-[(phenol)carboxyphthiodiolenone synthase] (rxn55729)
- 5'-Acylphosphoadenosine + holo-[(phenol)carboxyphthiodiolenone synthase] <=> AMP + H+ + a long-chain fatty acyl-[(phenol)carboxyphthiodiolenone synthase] (rxn55730)